Caption: Coenzyme Q (CoQ) biosynthesis, cellular functions, biodistribution, deficiency, and treatment perspectives. (A) CoQ deficiency is a heterogeneous group of rare inherited mitochondrial disorders that reduces CoQ concentration leading to multisystem and diverse clinical features. Despite its devastating consequences in daily life on mobility and communication and reduced life span, no disease‐modifying treatment is available for CoQ deficiency. (B) CoQ functions as an essential cofactor in multiple cellular processes, including mitochondrial oxidative respiration, pyrimidine biosynthesis, sulfide detoxification, ferroptosis, and antioxidation. (C) CoQ is a redox active lipid found in all membranes. Although it is possible to get it from food, most of the CoQ pool that is physically required is synthesized endogenously in the mitochondria. In eukaryotes, CoQ quinone precursor derives from aromatic amino acids such as tyrosine and is imported into mitochondria where it becomes prenylated with precursors generated by the mevalonate pathway. The quinone head group is then maturated through addition of different functional groups, this process occurs within a dynamic complex of COQ proteins (complex Q or CoQ‐synthome) at the inner mitochondrial membrane. Mature CoQ comprises a redox‐active quinone head that can carry electrons and an extremely hydrophobic isoprenoid lipid tail that differs in length depending on the species. (D) CoQ10 supplementation may potentially address CoQ10 deficiency, however, its poor bioavailability is a challenge for treatment efficacy. Various strategies have been explored to increase the biodistribution of CoQ, including mitochondrial targeting moieties, encapsulation in liposomes, nanoparticles and micelles, other treatment perspectives including downstream targets as general antioxidants and NRF2 activators, as well as gene therapy to act upstream of the disease cascade. [Color figure can be viewed at www.annalsofneurology.org]
Paper: Autosomal Recessive Cerebellar Ataxias: Translating Genes to Therapies. Brent L. Fogel, et al. Ann Neurol. 2025 Jun 04;98(3). PMC12392066, F2
Pathway figure: Coenzyme Q (CoQ) biosynthesis, cellular functions, biodistribution, deficiency, and treatment perspectives
